LINC00474 (Homo sapiens): relations recorded in Comparative Toxicogenomics Database

LINC00474 is affected by 4,4'-sulfonyldiphenol [PMID 31601247]; Resveratrol [PMID 23557933]; Zinc deficiency [PMID 18356318]; formaldehyde [PMID 27905399]; fulvestrant [PMID 31601247]; propanal [PMID 26079696].